A compound

Properties:
- Formula: C17H20O6
- Exact mass: 320.1260
- Mol weight: 320.34

Reactions:
- Mycophenolic acid O-acyl-glucuronide + H2O <=> this compound + D-Glucuronate (R10134, EC 3.1.1.93)

Classification:
- Prodrugs [br08324.html]

This compound is Mycophenolate.
KEGG compound C20380

Comment:
- Same as: D05096

Cross-references:
- CAS: 24280-93-1
- PubChem: 163312118
- PDB-CCD: MOA[PDBj]
